Clec4g (MGI:MGI:1923113)
GO-CAM causal activity model. Organism: Mus musculus.

Annotated activities:
- Clec4g acts causally upstream of or within negative regulation of T cell mediated immunity (occurs in liver) [mutant phenotype: PMID 23487419]
- Clec4g acts causally upstream of or within negative regulation of T cell proliferation [direct assay, mutant phenotype: PMID 19632227, PMID 23487419]
- Clec4g acts causally upstream of or within negative regulation of T cell mediated immunity [direct assay: PMID 19632227]
- Clec4g has polysaccharide binding [direct assay: PMID 19632227]
Other statements:
- Clec4g (located in plasma membrane) [direct assay: PMID 19632227]